Organism: Homo sapiens
Type: enzyme
EC: 1.11.1.9, 1.11.1.12
Location: Cytoplasm
General function: Involved in glutathione peroxidase activity
Specific function: Protects the hemoglobin in erythrocytes from oxidative breakdown.
Domains: GSHPx (PF00255)

Reactions:
reaction R00274 (experimental data)
reaction R07034 (experimental data)
reaction R07035 (experimental data)

Associated metabolites:
Selenium; Glutathione (PMID 17139284, 17016423, 2742004, 16721761, 15679624); 5(S)-Hydroperoxyeicosatetraenoic acid; Water; Hydrogen peroxide; Oxidized glutathione; 15-HETE; 15(S)-HPETE; 5-HETE; 5-HPETE; Selenocysteine

Pathways:
5-oxoprolinase deficiency (SMP00500); 5-Oxoprolinuria (SMP00143); Acetaminophen  Action Pathway (SMP00710); Acetylsalicylic Acid Action Pathway (SMP00083); Amyotrophic lateral sclerosis (map05014); Antipyrine Action Pathway (SMP00692); Antrafenine Action Pathway (SMP00693); Arachidonic Acid Metabolism (SMP00075); Arachidonic acid metabolism (map00590); Bromfenac Action Pathway (SMP00102); Carprofen Action Pathway (SMP00694); Celecoxib Action Pathway (SMP00096); Diclofenac Action Pathway (SMP00093); Diflunisal Action Pathway (SMP00289); Etodolac Action Pathway (SMP00084); Etoricoxib Action Pathway (SMP00695); Fenoprofen Action Pathway (SMP00696); Flurbiprofen Action Pathway (SMP00697); Gamma-glutamyl-transpeptidase deficiency (SMP00501); Gamma-Glutamyltransferase Deficiency (SMP00183); Glutathione metabolism (map00480); Glutathione metabolism (map00480); Glutathione Synthetase Deficiency (SMP00337); Huntington disease (map05016); Ibuprofen Action Pathway (SMP00086); Indomethacin Action Pathway (SMP00104); Ketoprofen Action Pathway (SMP00085); Ketorolac Action Pathway (SMP00098); Leukotriene C4 Synthesis Deficiency (SMP00353); Lornoxicam Action Pathway (SMP00700); Lumiracoxib Action Pathway (SMP00699); Magnesium salicylate Action Pathway (SMP00698); Mefenamic Acid Action Pathway (SMP00109); Meloxicam Action Pathway (SMP00106); Nabumetone Action Pathway (SMP00114); Naproxen Action Pathway (SMP00120); Nepafenac Action Pathway (SMP00702); Oxaprozin Action Pathway (SMP00113); Phenylbutazone Action Pathway (SMP00701); Piroxicam Action Pathway (SMP00077); Rofecoxib Action Pathway (SMP00087); Salicylate-sodium Action Pathway (SMP00708); Salicylic Acid Action Pathway (SMP00709); Salsalate Action Pathway (SMP00707); Sulindac Action Pathway (SMP00094); Suprofen Action Pathway (SMP00101); Tenoxicam Action Pathway (SMP00706); Tiaprofenic Acid Action Pathway (SMP00705); Tolmetin Action Pathway (SMP00704); Trisalicylate-choline Action Pathway (SMP00703); Valdecoxib Action Pathway (SMP00116)

Gene Ontology:
Biological process: skeletal muscle tissue regeneration; negative regulation of apoptotic process; release of cytochrome c from mitochondria; angiogenesis involved in wound healing; hydrogen peroxide catabolic process; triglyceride metabolic process; UV protection; response to hydroperoxide; vasodilation; glutathione metabolic process; response to gamma radiation; response to xenobiotic stimulus; negative regulation of cysteine-type endopeptidase activity involved in apoptotic process; cell redox homeostasis; regulation of neuron apoptotic process; response to toxin; response to symbiotic bacterium; regulation of proteasomal protein catabolic process; blood vessel endothelial cell migration; endothelial cell development; fat cell differentiation; heart contraction; interaction with symbiont; intrinsic apoptotic signaling pathway in response to oxidative stress; myoblast proliferation; myotube differentiation; negative regulation of inflammatory response to antigenic stimulus; protein oxidation; regulation of gene expression, epigenetic; regulation of mammary gland epithelial cell proliferation; response to selenium ion; skeletal muscle fiber development; purine nucleobase metabolic process; purine nucleotide catabolic process; induction of apoptosis; sensory perception of sound; positive regulation of protein kinase B signaling cascade; temperature homeostasis
Cellular component: cytosol; mitochondrion
Function: antioxidant activity; peroxidase activity; glutathione peroxidase activity
Molecular function: glutathione peroxidase activity; endopeptidase inhibitor activity
Process: response to oxidative stress; response to stress; response to stimulus; oxidation reduction; metabolic process

References:
PMID 15489334, PMID 16641997, PMID 3658677, PMID 3697069, PMID 2955287, PMID 2307470, PMID 1556108, PMID 10220143, PMID 12496980, PMID 15331559, PMID 15247771

Protein: Glutathione peroxidase 1 (gene GPX1, UniProt P07203, HMDBP00828, locus 3p21.3); also called Cellular glutathione peroxidase, GPx-1, GSHPx-1